Organism: Mycobacterium bovis (strain BCG / Tokyo 172 / ATCC 35737 / TMC 1019)

Member: Thymidylate synthase, gene thyA (JTY_2775), UniProt C1AFM7, EC 2.1.1.45
  dUMP + (6R)-5,10-methylene-5,6,7,8-tetrahydrofolate = 7,8-dihydrofolate + dTMP [RHEA:12104]
  Location: Cytoplasm
  Function: Catalyzes the reductive methylation of 2'-deoxyuridine-5'-monophosphate (dUMP) to 2'-deoxythymidine-5'-monophosphate (dTMP) while utilizing 5,10-methylenetetrahydrofolate (mTHF) as the methyl donor and reductant in the reaction, yielding dihydrofolate (DHF) as a by-product. This enzymatic reaction provides an intracellular de novo source of dTMP, an essential precursor for DNA biosynthesis.
  Evidence for the pathway: by sequence model
Member: Flavin-dependent thymidylate synthase, gene thyX (JTY_2764), UniProt C1AFL6, EC 2.1.1.148
  dUMP + (6R)-5,10-methylene-5,6,7,8-tetrahydrofolate + NADPH + H(+) = dTMP + (6S)-5,6,7,8-tetrahydrofolate + NADP(+) [RHEA:29043]
  Cofactors: FAD
  Evidence for the pathway: by sequence model

Pathway: dTTP biosynthesis (pyrimidine metabolism) in Mycobacterium bovis (strain BCG / Tokyo 172 / ATCC 35737 / TMC 1019).
